Biosynthesis of fumionoceroid C in Aspergillus fumigatus A1163

Organism: Aspergillus fumigatus A1163 (NCBI taxon 451804)
Biosynthetic class: terpene, Triterpene (synthases or cyclases fumiB, fumiS1)
Locus: DS499601, positions 75155-91115. Evidence linking the locus to the compound: Heterologous expression [doi:10.1038/s41467-024-48771-7]
Annotation: completeness complete, quality questionable.

Compounds
- fumionoceroid C: C30H50O2, 442.3800 Da; SMILES CC1(C)[C@@H](O)CC=C2[C@@]1([H])CC[C@@H](C)[C@@]2(C)CC[C@@H]3[C@](CCC[C@@]4(C)CO)(C)[C@@]4([H])CCC3=C; structure evidence: X-ray crystallography [doi:10.1038/s41467-024-48771-7]; NMR [doi:10.1038/s41467-024-48771-7]; Mass spectrometry [doi:10.1038/s41467-024-48771-7]

Enzyme order: fumiS1->fumiM, fumiB->fumiP => fumionoceroid C [doi:10.1038/s41467-024-48771-7]

Annotated genes
- fumiS1 (EDP47976.1): squalene-hopene-cyclase, putative
- fumiB (EDP47980.1): Pyr4-family terpene cyclase
- fumiM (EDP47977.1): FAD-dependent monooxygenase
- fumiT (EDP47978.1): transporter
- fumiP (EDP47979.1): Cytochrome P450 monooxygenase

References: doi:10.1038/s41467-024-48771-7